Organism: Homo sapiens

Components:
1. IFT56 (Intraflagellar transport protein 56, UniProt A0AVF1)
2. IFT88 (Intraflagellar transport protein 88 homolog, UniProt Q13099)
3. IFT20 (Intraflagellar transport protein 20 homolog, UniProt Q8IY31)
4. IFT70B (Intraflagellar transport protein 70B, UniProt Q8N4P2)
5. IFT54 (Intraflagellar transport protein 54, UniProt Q8TDR0)
6. IFT81 (Intraflagellar transport protein 81 homolog, UniProt Q8WYA0)
7. IFT38 (Intraflagellar transport protein 38, UniProt Q96AJ1)
8. IFT74 (Intraflagellar transport protein 74 homolog, UniProt Q96LB3)
9. IFT27 (Intraflagellar transport protein 27 homolog, UniProt Q9BW83)
10. IFT22 (Intraflagellar transport protein 22 homolog, UniProt Q9H7X7)
11. IFT46 (Intraflagellar transport protein 46 homolog, UniProt Q9NQC8)
12. IFT57 (Intraflagellar transport protein 57 homolog, UniProt Q9NWB7)
13. IFT80 (Intraflagellar transport protein 80 homolog, UniProt Q9P2H3)
14. IFT172 (Intraflagellar transport protein 172 homolog, UniProt Q9UG01)
15. IFT52 (Intraflagellar transport protein 52 homolog, UniProt Q9Y366)
16. IFT25 (Intraflagellar transport protein 25 homolog, UniProt Q9Y547)

Disease: Ciliopathy [EFO:0003900]: A ciliopathy is a genetic disorder of the cellular cilia or the cilia anchoring structures, the basal bodies, or of ciliary function.
Reactome: R-HSA-5625418, R-HSA-5617799
Evidence: biological system reconstruction evidence based on inference from background scientific knowledge used in manual assertion (ECO:0005547)
References: PMID 29272450, PMID 23945166, PMID 22118932, PMID 26498262, PMID 26980730

Complex: Intraflagellar transport complex B
Complex Portal accession: CPX-5022
Also called: Intraflagellar transport complex B; Intraciliary transport particle B; Intraciliary transport complex B; IFT complex B; IFT-B complex

IFT particles, composed of the IFT-A (CPX-5021) and IFT-B complexes, enable bidirectional motility along axoneme microtubules essential for the formation (ciliogenesis) and maintenance of cilia that assemble within a membrane projection from the cell surface. Outward or anterograde movement from the cell body to the ciliary tip is powered by kinesin-2 while the inward or retrograde movement back to the cell body is powered by cytoplasmic Dynein-2 motor. Required to recruit TULP3 (O75386) to primary cilia to allow entry into cilia of G protein-coupled receptors (GPCRs). Interacts with the BBSome complex (CPX-1908) to mediate ciliary transport. Patients with mutations in IFT-B complex subunits develop ciliopathies.

Properties: The complex can be divided into the two subcomplexes: the core subcomplex is composed of HSPB1 (IFT25), IFT22, IFT27, IFT46, IFT52, IFT74, IFT81, IFT88, TTC26 (IFT56) and TTC30B (IFT70); the peripheral subcomplex is composed of CLUAP1, IFT172, IFT20, IFT57, IFT80 and TRAF3IP1 (IFT54). The core and peripheral subcomplexes are connected by the interaction between IFT57, CLUAP1, IFT88 and IFT52.

Gene Ontology: cilium (GO:0005929); cilium assembly (GO:0060271); intraciliary anterograde transport (GO:0035720); intraciliary transport particle B (GO:0030992)